hsa-miR-6838-5p
Homo sapiens, miRTarBase

Content: experimentally tested microRNA to target interactions; genes are those of the organism named

Repressed targets with strong evidence (1):
- USP9X (ubiquitin specific peptidase 9 X-linked): Luciferase reporter assay, Western blotting, qRT-PCR, Immunohistochemistry (IHC), RNA-seq (site ATTTATATATTTCCTGCTGCTC); PMID 34856948

Weak evidence from HITS-CLIP, PMID 19536157 (7):
SYNRG, RAB15, SLC35E2B, ARHGAP32, PPIP5K2, ADORA3, GRAMD2B

Weak evidence from HITS-CLIP, PMID 23313552 (9):
FLOT2 OCRL MCFD2 HNRNPA1L2 NEGR1 PPP1R11 SLCO3A1 CHEK1 HNRNPA1

Weak evidence from HITS-CLIP, PMID 23706177 (3):
RS1, GLP2R, DCAF17

Weak evidence from HITS-CLIP, PMID 23824327 (12):
- TNRC6B (trinucleotide repeat containing adaptor 6B)
- C3orf36 (chromosome 3 putative open reading frame 36)
- EIF2B2 (eukaryotic translation initiation factor 2B subunit beta)
- KLHL40 (kelch like family member 40)
- ANKRD36 (ankyrin repeat domain 36)
- CUL3 (cullin 3)
- BSPRY (B-box and SPRY domain containing)
- ANKMY1 (ankyrin repeat and MYND domain containing 1)
- TRAK1 (trafficking kinesin protein 1)
- GPRC5A (G protein-coupled receptor class C group 5 member A)
- ADRA2B (adrenoceptor alpha 2B)
- NOTCH2 (notch receptor 2)

Weak evidence from HITS-CLIP, PMID 27418678 (1):
ZNF284

Weak evidence from PAR-CLIP, HITS-CLIP, PMID 21572407 (4):
- KPNA3 (karyopherin subunit alpha 3)
- SOWAHC (sosondowah ankyrin repeat domain family member C)
- RNF149 (ring finger protein 149)
- UBR3 (ubiquitin protein ligase E3 component n-recognin 3)

Weak evidence from PAR-CLIP, PMID 20371350 (62):
ACVR2A, AGO4, AHNAK2, ARMC12, BAG4, CAPZA2, CBX2, CCDC80, CCDC88C, CCNT1, CDADC1, CHMP4B, CLEC2D, CMTM4, DLGAP3, FOXK1, FZD9, GNG12, HNRNPA2B1, KLHL15, KRT33B, LANCL1, LSM11, MAP3K7, MSANTD4,
MTFR1L, MTMR3, N4BP1, NCKAP1, OSBPL3, PAFAH1B2, PDIA6, PHF19, PLPBP, PPM1A, RAB3IP, RAD23B, RAPH1, RASEF, RIF1, SCAMP4, SERBP1, SETD1B, SKI, SLC25A12, SMDT1, STRADB, TGFBR3, THRAP3, TLK1,
TRMT9B, TTLL5, TUBB2A, UBE2H, USP15, VAV2, WNK3, XKR7, YWHAH, ZBTB16, ZFP28, ZNF391

Weak evidence from PAR-CLIP, PMID 21572407 (115):
ACTR2, AMOT, ANAPC13, AP5Z1, APP, ARHGAP12, ARIH1, ASH1L, ATP5MC3, B3GNT2, BAZ2A, BTN3A3, C11orf24, CA8, CACUL1, CANX, CBX4, CCDC83, CCND2, CCNE1, CD2AP, CDC42SE2, CDK17, CLIP4, CLSPN,
CNKSR3, CREBL2, CRK, CRKL, CTDSPL, CYP26B1, DECR1, DMTF1, DNAJC10, ENTPD1, EPM2AIP1, EXT1, FAM229B, FASN, FBXL20, FCF1, FKBP1A, FYRD1, GABPA, GALNT1, GNAT1, GOSR1, GPR27, GRB2, GSG1,
H2BC21, HCFC2, HIGD1A, HOXA10, HOXC8, ITGA2, KANK1, KPNA1, LRRFIP2, LURAP1L, MAFK, MAP4K2, MBD4, MKX, MTHFR, NUCKS1, OSCAR, PAG1, PAK2, PDCD1, PHC3, PHLPP2, PLEKHA1, PLPP3, PNISR,
PNRC2, POLDIP3, PPP2R5C, PRDM4, PRKAA1, PRSS21, PTPRD, RAB23, RACGAP1, RALGAPB, RECK, RPL14, RTN4, RUNX1T1, SALL1, SLC29A1, SRPRB, SSU72, SZRD1, TAF13, TAOK1, TARBP2, TBPL1, TM7SF3, TMEM161B,
TPM3, UGT2B4, USP48, WEE1, WIPI2, YIPF6, YRDC, YWHAQ, ZBTB10, ZDHHC16, ZNF267, ZNF275, ZNF449, ZNF585B, ZNF704

Weak evidence from PAR-CLIP, PMID 22012620 (2):
- EFNB2 (ephrin B2)
- SNTB2 (syntrophin beta 2)

Weak evidence from PAR-CLIP, PMID 22100165 (6):
- ASCC1 (activating signal cointegrator 1 complex subunit 1)
- DMRT2 (doublesex and mab-3 related transcription factor 2)
- LUC7L3 (LUC7 like 3 pre-mRNA splicing factor)
- SIDT2 (SID1 transmembrane family member 2)
- TLL1 (tolloid like 1)
- ZNRF3 (zinc and ring finger 3)

Weak evidence from PAR-CLIP, PMID 22291592 (2):
CD180, MATCAP2

Weak evidence from PAR-CLIP, PMID 23446348 (67):
AKR1B10, ARHGDIA, ASGR2, ATAD5, ATG14, AXIN2, C1orf21, CAMSAP1, CASK, CBX6, CCNE2, CDK1, CHIC1, CPEB3, CRIM1, DMPK, DYNLL2, ELK4, EN2, FGF2, FLCN, GABARAPL1, GPATCH8, GPR180, HAUS3,
HNRNPDL, JARID2, KIF23, LAMP2, LUZP1, MSL1, MYO5A, NNT, NUFIP2, NUP50, OGT, PAGR1, PHKA1, PI4K2B, PIK3R1, PIM1, PLAG1, PLRG1, POM121C, PPIG, PPIL1, PSAT1, RAMAC, RARB, RCAN3,
RIMS3, SBNO1, SESTD1, SLC2A3, SNX16, SPRED1, SRSF1, TMEM100, TMEM245, TRIM35, USP42, YTHDC1, ZBTB34, ZFHX4, ZNF620, ZNF691, ZNRF2

Weak evidence from PAR-CLIP, PMID 23592263 (73):
NAPG, EIF4EBP3, AVL9, NFIC, ABHD2, CASKIN1, ABCC6, CPSF7, ANKHD1-EIF4EBP3, CSNK1E, CALU, NR6A1, IVNS1ABP, HDGF, STK38, EIF1AX, SHOC2, AKT3, PEDS1, CARD10, HAPSTR1, VSIR, ALDH3B1, FGFR4, VEGFA,
ATXN7L3B, CDC25A, TFAP2A, RUBCN, UBE2Q1, AMOTL1, PEDS1-UBE2V1, SH3BP4, REL, GNB1, C1orf226, TM4SF1, PNPLA6, PDE4D, RNF168, NAA25, HEYL, EFTUD2, PHYHIP, BZW1, UBE2V1, FURIN, PISD, ZNF460, DOCK11,
SLC39A9, RBPJ, SOCS5, ZNF367, GNAL, SIK1, ACTR3B, TOB2, CHAC1, TNFSF9, AGO2, SSRP1, PRKAR2A, DYRK3, ABL2, IPPK, LAMC1, CREBRF, HOXA3, CDK6, TSC22D2, SEC24A, TPM2

Weak evidence from PAR-CLIP, PMID 23708386 (2):
RASSF2, ZNRF1

Weak evidence from PAR-CLIP, PMID 24398324 (35):
HSPA4L, SREK1, KIF5B, SYPL1, SMAD7, ZMAT3, UBN2, SRPRA, ZCCHC3, MOB4, HSPE1-MOB4, RPRD2, RPS6KB1, CEP55, DCTN5, ODF2L, VPS4A, RBBP6, DDX3X, CDC37L1, ZNF622, FZD6, DNAJA1, PRICKLE2, LRIG2,
E2F7, ATG9A, ORC4, HSPA1B, L2HGDH, SNRPB2, CDCA4, CCND1, USP53, PABIR2

Weak evidence from PAR-CLIP, PMID 26701625 (23):
AP2B1 AURKAIP1 BCL2L12 CLU CLUH DENND6A DIAPH1 FBXL18 GATAD2A HSPA8 IER2 KMT2D MAP2K3 NFE2L1 PLEKHB2 POLR2E PPP6R3 RNPS1 RPRD1B RUSF1 SEC61A1 SNCG WDR13

Weak evidence from PAR-CLIP, PMID 27292025 (8):
MINK1 CD274 EPCIP RFK VOPP1 TXNIP JPT2 CARM1
